1-oleoyl-2-acetoyl-sn-glycerol
Mus musculus, Comparative Toxicogenomics Database, MeSH C520323

1-oleoyl-2-acetoyl-sn-glycerol results in decreased activity of protein:
- Kcne1 (PMID 1655403)

1-oleoyl-2-acetoyl-sn-glycerol results in increased expression of protein:
- Tnf (PMID 11404395)

1-oleoyl-2-acetoyl-sn-glycerol results in increased activity of protein:
- Trpc6 (PMID 11179201)

Interactions in context:
- IFNG protein promotes the reaction [1-oleoyl-2-acetoyl-sn-glycerol results in increased expression of TNF protein] (PMID 11404395)
- 1-oleoyl-2-acetoyl-sn-glycerol affects the reaction [TRPC3 protein results in increased transport of Barium] (PMID 16055711)
- 1-oleoyl-2-acetoyl-sn-glycerol affects the reaction [TRPC6 protein affects the transport of Barium] (PMID 16055711)
